Complex: NPHP1-NPHP4-BCAR1 complex
Species: Homo sapiens
Database: CORUM
Synonyms: NPHP1-NPHP4-p130Cas complex
Functions: cell-matrix adhesion; cell division; cell-cell adhesion
Disease: Nephrocystin and nephrocystin-4 are proteins involved in familial juvenile nephronophthisis, an autosomal recessive nephropathy characterized by cyst formation and renal fibrosis.
Cell line: HEK293 cells
Purification: coimmunoprecipitation
Reference: PMID 15661758

Subunits (3):
- BCAR1 (BCAR1 scaffold protein, Cas family member): Breast cancer anti-estrogen resistance protein 1
- NPHP4 (nephrocystin 4): Nephrocystin-4
- NPHP1 (nephrocystin 1): Nephrocystin-1
